An enzyme

This enzyme is Transferred to 1.17.1.8.
EC 1.3.1.26
Class: Oxidoreductases > Acting on the CH-CH group of donors > With NAD+ or NADP+ as acceptor

Comment
  Transferred entry: dihydrodipicolinate reductase. Now EC 1.17.1.8, 4-hydroxy-tetrahydrodipicolinate reductase.

History
  EC 1.3.1.26 created 1976, modified 2011, deleted 2013
